# APP signalling
Organism: Mus musculus
Source: CellChatDB v2

Ligand -> receptor pairs (+ joins subunits):
1. App -> Cd74 (cell-cell contact; PMID 19849849)
2. App -> Sorl1 (cell-cell contact; PMID 24523320)
3. App -> Tnfrsf21 (cell-cell contact; PMID 33075465)
4. App -> Trem2+Tyrobp (cell-cell contact; PMID 27477013)

Ligand-side genes: App (Amyloid-beta precursor protein)
Receptor genes: Cd74 (H-2 class II histocompatibility antigen gamma chain); Sorl1 (Sortilin-related receptor); Tnfrsf21 (Tumor necrosis factor receptor superfamily member 21); Trem2 (Triggering receptor expressed on myeloid cells 2); Tyrobp (TYRO protein tyrosine kinase-binding protein)